Caption: (A) (Left) A generic pathway consisting of system inputs (I); upstream and downstream mediators (black bars); a core network; and outputs (O). (Middle) The mitogen-activated protein kinase (MAPK) cascade mediates a myriad of growth factor signals and elicits, sometimes opposing responses in a cell-type specific manner. (Right) The p53 network responds to a variety of cell stresses and elicits an appropriate course of gene expression that mitigates uncontrolled proliferation. (B) The RB-E2F switch, partitioned into four modules: Sensor (cyan edges); repression (R, red); negative feedback (NFB, purple); and positive feedback (PFB, green). This pathway performs at least three dynamic tasks in response to growth signals. (C) Algorithmic approach to search parameter space. (D) Calculating tension. Given a network, solution sets of parameters able to generate each dynamic (A and B) are identified. Tension between tasks (TAB) is defined as the weighted sum of the log-ratio of median parameter values.
Paper: Tension and Robustness in Multitasking Cellular Networks. Jeffrey V. Wong, et al. PLoS Comput Biol. 2012 Apr;8(4):e1002491. PMC3343128, F1
Pathway figure: Tension and Robustness in Multitasking Cellular Networks
